Category: Drug Withdrawal Symptoms
Organism: Homo sapiens
Source: DisGeNet, disease

Members (53):
1. ADCY1, ADCY8, ADORA1, ADORA2A, ARL6IP5, AVP, BDNF, CCKBR, CHRM5, CHRNA5, CHRNA6, CHRNA7, CHRNB2, CHRNB4, CNR1, CREB1, CRH, CRP, DRD2, FAAH, FOS, GNAI1, GNAO1, GNAS, GRIA1, GRIA2, GRIN2A, HCRT, HCRTR1, HRH1, HRH2, HTR2C, IFNA2, MAPK1, MAPK3, MMP9, NOS2, NPTX2, NPY, NPY2R, OPRD1, OPRK1, OPRL1, PER1, PER2, PER3, PNOC, POMC, PRL, REN
2. SLC6A1, SLC6A4, TACR1